# Fur regulon

Organism: Synechocystis sp. PCC 6803
Source: RegPrecise 3
Regulator type: Transcription factor
Regulation mode: repressor
Size: 29 genes in 18 operons
Method: comparative genomics reconstruction; positions are relative to the first gene's start codon

Regulated operons:
Operon fecE-fepB
  Site: ATTCCTAATTATTCTTAAC at -176 (score 4.1)
  fecE (slr1318): Fe(3+) dicitrate ABC transport system, ATP-binding protein
  fepB (slr1319): Fe(3+) dicitrate ABC transport system, substrate-binding protein
Operon fecC-fecD
  Site: ATTGATAATCTTTCCTAGT at -78 (score 4.2)
  fecC (slr1316): Fe(3+) dicitrate ABC transport system, permease protein 1
  fecD (slr1317): Fe(3+) dicitrate ABC transport system, permease protein 2
Operon fhuA-fecB-fecB
  Site: TTTGAGAATTAGTTGCAGT at -86 (score 4.1)
  fhuA (slr1490): Outer membrane ferrichrome-iron receptor
  fecB (slr1491): Fe(3+) dicitrate ABC transport system, substrate-binding protein
  fecB (slr1492): Fe(3+) dicitrate ABC transport system, substrate-binding protein
Operon fhuA-sll1407-pchR-fhuA-fepB-sll1203
  Site: ATTAATAAAACTTTTTAAC at -38 (score 3.4)
  fhuA (sll1406): Outer membrane ferrichrome-iron receptor
  sll1407: Predicted methyltransferase
  pchR (sll1408): Predicted siderophore synthesis regulator, AraC family
  fhuA (sll1409): Outer membrane ferrichrome-iron receptor
  fepB (sll1202): Fe(3+) dicitrate ABC transport system, substrate-binding protein
  sll1203: Conserved unknown protein
Operon SYNPCC7002_G0089
  Sites: ACTGTGAAATTTATTTAAC at -42 (score 2.7); GTTTTAATAATGTTTAAAT at -9 (score 2.2)
  SYNPCC7002_G0089 (slr1485): Conserved hypothetical protein
Operon chlL
  Site: ATTTTATTTTTGTCTCAAT at -173 (score 3.3)
  chlL (slr0749): Light-independent protochlorophyllide reductase, iron-sulfur ATP-binding protein
Operon SYNPCC7002_G0090
  Site: ATTGATAACTATTTTCAAT at -255 (score 5.6)
  SYNPCC7002_G0090 (slr1484): TonB family protein
Operon exbB-exbD
  Sites: TATGTGAAATATTATTATT at -286 (score 4.6); ATTGAAAATAGTTATCAAT at -110 (score 6); ATTGAGAATTACTCTTAAC at -64 (score 4.6)
  exbB (sll1404): Iron-siderophore complex transporter
  exbD (sll1405): Iron-siderophore complex transporter
Operon perR
  Site: ATTAATATTTTTTTTATAA at -194 (score 3)
  perR (slr1738): Predicted peroxide stress response regulator, Fur family
Operon psbA
  Sites: ATTAAAATCTTTTTTTTAC at -242 (score 2.8); TTAAAGAAATATTATTAAT at -182 (score 4)
  psbA (slr1181): photosystem II, reaction center protein
Operon psbA
  Site: ATTTACAAATTGTTACAAT at -124 (score 3.4)
  psbA (sll1867): photosystem II, reaction center protein
Operon feoA
  Sites: TTTGATATTTATTCTGAAC at -69 (score 4.4); GTTGAGAATTATTTGCAGT at -31 (score 4.5)
  feoA (ssr2333): Ferrous iron transport protein A
Operon feoB
  Site: GTTGAGAATTATTTGCAGT at -278 (score 4.5)
  feoB (slr1392): Ferrous iron transport protein B
Operon psbD-psbC
  Site: AATGTAAAATATTTGCTAA at -298 (score 3.3)
  psbD (sll0849): Photosystem II, reaction center protein
  psbC (sll0851): photosystem II, chlorophyll-binding protein
Operon sufA
  Sites: AATAATAATCTCTTGCAAT at -240 (score 3.9); ATTGCACTTTATTTGCAAT at -187 (score 4.1)
  sufA (slr0513): Fe ABC transport system, substrate-binding protein
Operon sufA
  Site: ATTGAGAATTACTTTTATT at -44 (score 4.9)
  sufA (slr1295): Fe ABC transport system, substrate-binding protein
Operon SYNPCC7002_A0913
  Site: GTTGTTAAAATTTAACAAT at -59 (score 4.2)
  SYNPCC7002_A0913 (sll1911): Conserved hypothetical protein
Operon isiA
  Site: ATTTCTTAATAATTTTAGT at -269 (score 2.8)
  isiA (sll0247): Photosystem II chlorophyll-binding protein

Biological process: Iron homeostasis
Effector: Iron ion, (Fe2+)
Regulator family: FUR
Regulator locus tag: sll0567
Regulog: Fur - Cyanobacteria
